Curated chemical-gene interactions, Comparative Toxicogenomics Database
Organism: organism not stated

The compound results in decreased activity of protein:
- KCNB1 (PMID 9101040)

Compound: Methyl n-Butyl Ketone (MeSH D008742)
